Organism: Homo sapiens

Ligands in cell-cell communication lists:
- CD27 (CD27 antigen): listed by Baccin 2019 (via LIANA), HPMR (via LIANA), OmniPath ligrecextra; most lists have ligand and receptor the other way round; PMID 7479974, 8186199, 8120384, 34419446, 33961781, 8580829, 9862673, 15723067, 21917027, 9767422
- IL10 (Interleukin-10): listed by Cellinker (via LIANA), LIANA consensus

Receptor: CD70
Protein name: CD70 antigen